MNXR109520: 1,3,4,6-tetrachloro-1,4-cyclohexadiene chlorohydrolase

Reaction: H(+) + (1S,4R)-2,4,5-trichloro-2,5-cyclohexadiene-1-diol + chloride = (3R,6R)-1,3,4,6-tetrachlorocyclohexa-1,4-diene + H2O
Mass and charge balanced.
Compounds:
- H(+) (MNXM1; mnx:PROTON), H, charge 1, SMILES [H+]
- (1S,4R)-2,4,5-trichloro-2,5-cyclohexadiene-1-diol (MNXM3439; metacycM:245-DNOL), C6H5Cl3O, charge 0, SMILES O[C@H]1C=C(Cl)[C@H](Cl)C=C1Cl
- chloride (MNXM735978; chebi:17996), Cl, charge -1, SMILES [Cl-]
- (3R,6R)-1,3,4,6-tetrachlorocyclohexa-1,4-diene (MNXM733888; chebi:18904), C6H4Cl4, charge 0, SMILES ClC1=C[C@@H](Cl)C(Cl)=C[C@H]1Cl
- H2O (WATER; mnx:WATER), H2O, charge 0, SMILES [H]O[H]
EC numbers: 3.8.1.5 (haloalkane dehalogenase)

The same reaction in each source database:
- KEGG R05369 (1,3,4,6-tetrachloro-1,4-cyclohexadiene chlorohydrolase): 1,3,4,6-Tetrachloro-1,4-cyclohexadiene + H2O <=> 2,4,5-Trichloro-2,5-cyclohexadiene-1-ol + Hydrochloric acid
- MetaCyc LINB1-RXN: (3R,6R)-1,3,4,6-tetrachlorocyclohexa-1,4-diene + H2O => (1S,4R)-2,4,5-trichloro-2,5-cyclohexadiene-1-diol + chloride + H+
- Rhea 56620: (3R,6R)-1,3,4,6-tetrachlorocyclohexa-1,4-diene + H2O = 2,4,5-trichlorocyclohexa-2,5-dien-1-ol + chloride + H(+)
- ModelSEED rxn03670 (1,3,4,6-tetrachloro-1,4-cyclohexadiene chlorohydrolase; 1,3,4,6-Tetrachloro-1,4-cyclohexadiene chlorohydrolase; R05369): H2O + 1,3,4,6-Tetrachloro-1,4-cyclohexadiene = H+ + Cl- + 2,4,5-Trichloro-2,5-cyclohexadiene-1-ol
- ModelSEED rxn20040 (LINB1-RXN.p; 1,3,4,6-Tetrachloro-1,4-cyclohexadiene chlorohydrolase; 1,3,4,6-tetrachloro-1,4-cyclohexadiene chlorohydrolase): H2O + 1,3,4,6-Tetrachloro-1,4-cyclohexadiene = H+ + Cl- + 2,4,5-Trichloro-2,5-cyclohexadiene-1-ol
